PMEPA1: pathway-derived functional interactions
Reactome functional interaction network. Organism: Homo sapiens.

- PMEPA1 is functionally linked, without direction, to [same complex, shared input] SMAD2, SMAD3.